Biosynthesis of lichenysin in Bacillus licheniformis DSM 13 = ATCC 14580

Organism: Bacillus licheniformis DSM 13 = ATCC 14580 (NCBI taxon 279010)
Biosynthetic class: NRPS, Type I
Locus: AE017333.1, positions 370023-408881. Evidence linking the locus to the compound: Heterologous expression [doi:10.1128/jb.181.1.133-140.1999]
Annotation: completeness unknown, quality questionable.

Compounds
- lichenysin: bioactivity: antibacterial, cytotoxic

Genes, in cluster order
- hyuA1 (BLi00395, AAU39353.1; 684 aa, + strand): hydantoinase A. EC 3.5.2.14
- hyuB1 (BLi00396, AAU39354.1; 664 aa, + strand): hydantoinase B. EC 3.5.2.14
- BLi00397 (AAU39355.1; 360 aa, + strand): putative spermidine/putrescine ABC transporter solute-binding protein. predicted role: biosynthetic, additional
- BLi00398 (AAU39356.1; 372 aa, + strand): putative spermidine/putrescine ABC transporter ATP-binding protein. predicted role: transport
- BLi00399 (AAU39357.1; 288 aa, + strand): putative spermidine/putrescine ABC transporter permease. predicted role: transport
- BLi00400 (AAU39358.1; 270 aa, + strand): putative spermidine/putrescine ABC transporter permease. predicted role: transport
- lchAA (BLi00401, AAU39359.1; 3580 aa, + strand): lichenysin synthase LchAA. predicted role: biosynthetic; domain order Condensation_Starter - AMP-binding - PCP - Condensation_LCL - AMP-binding - PCP - Condensation_LCL - AMP-binding - PCP - Epimerization - TIGR01720
- lchAB (BLi00402, AAU39360.1; 3588 aa, + strand): lichenysin synthase LchAB. predicted role: biosynthetic; domain order NRPS-COM_Nterm - Condensation_DCL - AMP-binding - PCP - Condensation_LCL - AMP-binding - PCP - Condensation_LCL - AMP-binding - PCP - Epimerization - TIGR01720
- lchAC (BLi00403, AAU39361.1; 1282 aa, + strand): lichenysin synthase LchAC. predicted role: biosynthetic; domain order NRPS-COM_Nterm - Condensation_DCL - AMP-binding - PCP - Thioesterase
- lchAD (BLi00404, AAU39362.1; 246 aa, + strand): lichenysin synthase LchAD. predicted role: biosynthetic, additional; domain order Thioesterase
- ycxC (BLi00405, AAU39363.1; 303 aa, - strand): putative transporter YcxC. predicted role: transport
- ycxD (BLi00406, AAU39364.1; 449 aa, + strand): putative PLP-dependent transcriptional regulator YcxD. predicted role: biosynthetic, additional; domain order Aminotran_1_2
- sfp (BLi00407, AAU39365.1; 226 aa, - strand): 4'-phosphopantetheinyl transferase Sfp. predicted role: biosynthetic, additional; domain order ACPS; EC 2.7.8.-
- BLi00408 (AAU39366.1; 271 aa, + strand): putative esterase. predicted role: biosynthetic, additional

Assembly line
Modules named Unk have no recorded position, so they may be out of order or listed twice.
Module Unk01 on lchAA (NRPS type1): adenylation selecting glutamine [Structure-based inference; Homology]. inactive
Module Unk02 on lchAA (NRPS type1): adenylation selecting leucine [Structure-based inference; Homology]. inactive
Module Unk03 on lchAA (NRPS type1): adenylation selecting leucine [Structure-based inference; Homology]. inactive
Module Unk04 on lchAB (NRPS type1): adenylation selecting valine [Structure-based inference; Homology]. inactive
Module Unk05 on lchAB (NRPS type1): adenylation selecting aspartic acid [Structure-based inference; Homology]. inactive
Module Unk06 on lchAB (NRPS type1): adenylation selecting leucine [Structure-based inference; Homology]. inactive

References: doi:10.1128/jb.181.1.133-140.1999